pABA and myo‐inositol de novo synthesis pathways in Saccharomyces cerevisiae
Vitamin requirements and biosynthesis in Saccharomyces cerevisiae . Thomas Perli, et al. Yeast. 2020 Apr;37(4):283-304. PMC7187267, F5

pABA and myo‐inositol de novo synthesis pathways in Saccharomyces cerevisiae. (a) The genes ABZ1 and ABZ2 code for a two‐step pathway producing pABA from chorismate via the intermediate 4‐amino‐4‐deoxychorismate. Chorismate is synthesized from erythrose‐4‐phosphate and phosphoenolpyruvate via the shikimate pathway. In addition to being precursor for pABA biosynthesis, chorismate also serves as precursor for tryptophan, phenylalanine and tyrosine biosynthesis. (b) myo‐Inositol is formed from glucose‐6‐phosphate via Ino1 yielding L‐myo‐inositol‐1‐phosphate, which is in a second step converted to myo‐inositol by Inm1 or Inm2. INO2, INO4 genes encode INO1 transcriptional activators while OPI1 encodes the antagonist regulator of the gene encoding the initial step of inositol synthesis. Metabolites, proteins, positive regulators, and positive regulators are shown in bold, blue, green, and red, respectively. pABA, para‐Aminobenzoic acid [Colour figure can be viewed at http://wileyonlinelibrary.com]

Candidate Homo sapiens genes, from OCR of the figure and alias matching: PAEP, ISYNA1
